Pathway figure: Examples of IPA software outcome: hsa-let-7 and their target genes in Human Embryonic Stem Cell Pluripotency Pathway
Paper: Integrative Analysis with Monte Carlo Cross-Validation Reveals miRNAs Regulating Pathways Cross-Talk in Aggressive Breast Cancer. Antonio Colaprico, et al. Biomed Res Int. 2015;2015:831314. PMC4512830, Figure 6
Automatic matches of the figure's words to Homo sapiens gene names (unchecked): ATF2, FOS, JUN, CINN, SP1, CP
